Pathway Analysis Reveals Common Pro-Survival Mechanisms of Metyrapone and Carbenoxolone after Traumatic Brain Injury
Pathway Analysis Reveals Common Pro-Survival Mechanisms of Metyrapone and Carbenoxolone after Traumatic Brain Injury. Helen L. Hellmich, et al. PLoS One. 2013;8(1):e53230. PMC3541279, Figure 2

(A) Apoptosis signaling at 24 h post-TBI. (B) Death receptor signaling at 4 h post-TBI. (C) Corticotropin-releasing hormone (CRH) signaling at 4 h post-TBI. (D) Amyloid processing pathway at 4 h post-TBI. Gene expression in all groups for pathways A–C is shown up or down-regulated relative to sham control levels with no fold cut-offs. Metyrapone and carbenoxolone attenuate expression of both pro-death and pro-survival genes in these pathways such as FLIP, which is known to protect against ischemic cell death. (See for symbol key).

Candidate Homo sapiens genes, from OCR of the figure and alias matching: CRH, CA1, GAL, BAD, CRAT, ENDOG, APP, TRAF2, TRADD, TRA, LIPI, BIRC2, NFKBIA, TH
